Pathway: spermidine biosynthesis
Organism: Moorella thermoacetica (strain ATCC 39073 / JCM 9320)

Class: Amine and polyamine biosynthesis

Sub-pathway: spermidine from putrescine
Step 1 of 1: Polyamine aminopropyltransferase, gene speE (Moth_1816), UniProt Q2RHH3, EC 2.5.1.16
  S-adenosyl 3-(methylsulfanyl)propylamine + putrescine = S-methyl-5'-thioadenosine + spermidine + H(+) [RHEA:12721]
  Location: Cytoplasm
  Evidence for the pathway: by sequence model
